Data on one enzyme class from the literature (BRENDA)
Reaction: ATP + H2O + Mn2+-[manganese-binding protein][side 1] = ADP + phosphate + Mn2+[side 2] + [manganese-binding protein][side 1]
Natural substrates and products in Synechocystis sp.: ATP + H2O + Mn2+/out -> ADP + phosphate + Mn2+/in [Bartsevich 1996, Bartsevich 1995]
Inhibitors (-) in Synechocystis sp.: Cd2+ (Ki: 0.004-0.008 mM, competitive inhibition) [Bartsevich 1996]; Co2+ (Ki: 0.008-0.015 mM, competitive inhibition) [Bartsevich 1996]; no inhibition by Fe2+ [Bartsevich 1996]; Zn2+ (Ki: 0.008-0.015 mM, competitive inhibition) [Bartsevich 1996]
Ki in Synechocystis sp.: 0.004-0.008 mM for Cd2+ (competitive inhibition) [Bartsevich 1996]; 0.008-0.015 mM for Co2+ (competitive inhibition) [Bartsevich 1996]
KM in Synechocystis sp.: 1-3 mM for Mn2+ [Bartsevich 1996]
Localisation in Synechocystis sp.: membrane (MntB) [Bartsevich 1996]
Variants in Synechocystis sp.: gene replacements [Bartsevich 1996]
Subunits in Synechocystis sp.: ABC-transporter [Bartsevich 1996, Bartsevich 1995]; transporter called MntABC, encoded by mntCAB operon [Bartsevich 1996, Bartsevich 1995]
Molecular weight in Synechocystis sp.: 28700 Da (protein encoded by mntA, amino acid sequence) [Bartsevich 1996]; 33400 Da (protein encoded by mntB, amino acid sequence) [Bartsevich 1996]; 36100 Da (protein encoded by mntC, amino acid sequence) [Bartsevich 1996]
Natural substrates and products in Streptococcus gordonii: ATP + H2O + Mn2+/out -> ADP + phosphate + Mn2+/in [Kolenbrander 1998, Jakubovics 2000]
Inhibitors (-) in Streptococcus gordonii: Zn2+ (Sca, inhibits Mn2+ uptake) [Kolenbrander 1998]
KM in Streptococcus gordonii: 0.1-0.3 mM for Mn2+ (uptake of Mn2+ by wild type cells) [Kolenbrander 1998]
Localisation in Streptococcus gordonii: membrane (encoded by scaB, transmembrane) [Kolenbrander 1998]
Post-translational modification in Streptococcus gordonii: lipoprotein (encoded by scaA) [Kolenbrander 1998]
Subunits in Streptococcus gordonii: ABC-transporter [Kolenbrander 1998, Jakubovics 2000]; components involved are encoded by scaC (ATP-binding), scaA (substrate binding), scaB [Kolenbrander 1998]; sca transcription is regulated by ScaR in response to available Mn2+ [Jakubovics 2000]; Sca transporter high affinity for Mn2+, but may also transport Zn2+ [Jakubovics 2000]
Function in Corynebacterium diphtheriae: physiological function (genes IutBCD encode an ABC-type transporter and are flanked by two genes IutA and IutE encoding putative substrate binding proteins of the cluster 9 family. IutA and IutE are both membrane proteins with comparable Mn and Zn binding abilities) [Peng 2018]
Expression in Corynebacterium diphtheriae: down-regulated (genes IutABCD are cotranscribed and repressed in response to iron by the iron-responsive repressor DtxR) [Peng 2018]
Natural substrates and products in Streptococcus pneumoniae: ATP + H2O + Mn2+/out -> ADP + phosphate + Mn2+/in [Novak 1999]
Localisation in Streptococcus pneumoniae: membrane (PsaC) [Novak 1999]
Post-translational modification in Streptococcus pneumoniae: lipoprotein (PsaA) [Novak 1999]
Subunits in Streptococcus pneumoniae: ABC-transporter [Novak 1999]; components involved are encoded by psaB (ATP binding protein),psaC,A [Novak 1999]
Function in Enterococcus faecalis: physiological function (ABC-type permease EfaCBA and Nramp-type transporters, MntH1 and MntH2, work collectively to promote cell growth under Mn-restricted conditions. The simultaneous inactivation of EfaCBA, MntH1 and MntH2 leads to more than 95% reductions in cellular Mn content, severe growth defects in serum and urine ex vivo, significant loss of virulence in Galleria mellonella, and virtually complete loss of virulence in rabbit endocarditis and murine catheter-associated urinary tract infection models. Dual inactivation of EfaCBA and MntH2 is sufficient to prompt maximal sensitivity to calprotectin, and for the loss of virulence in mammalian models) [Colomer-Winter 2018]

Enzyme: EC 7.2.2.5: ABC-type Mn2+ transporter.
Class: Translocases > Catalysing the translocation of inorganic cations > Linked to the hydrolysis of a nucleoside triphosphate
Synonyms: ABC-type manganese permease complex, mtsCBA, Dip0170, Dip0171, Dip0172, EF_2074, EF_2075, EF_2076
Protein in Synechocystis sp.: strain PCC 6803 [Bartsevich 1996, Bartsevich 1995]
Protein in Streptococcus gordonii: studied in [Kolenbrander 1998, Jakubovics 2000]
Protein in Corynebacterium diphtheriae: DIP0170 (Q6NK67), DIP0171 (Q6NK66), DIP0172 (Q6NK65) (Q6NK67 i.e. subunit IutB, Q6NK66 i.e. subunit IutC, Q6NK65 i.e. subunit IutD) [Peng 2018]
Names used in Corynebacterium diphtheriae: Dip0170 [Peng 2018]; Dip0170 (gene encoding subunit IutB) [Peng 2018]; Dip0171 [Peng 2018]; Dip0171 (gene encoding subunit IutC) [Peng 2018]; Dip0172 [Peng 2018]; Dip0172 (gene encoding subunit IutD) [Peng 2018]
Protein in Streptococcus pneumoniae: studied in [Novak 1999]
Protein in Enterococcus faecalis: EF_2074 (Q832Z4), EF_2075 (Q832Z3), EF_2076 (Q832Z2) (Q832Z4 i.e. ATP-binding protein EfaC, Q832Z3 i.e. permease protein EfaB, Q832Z2 i.e. subunit EfaA) [Colomer-Winter 2018]
Names used in Enterococcus faecalis: EF_2074 [Colomer-Winter 2018]; EF_2075 [Colomer-Winter 2018]; EF_2076 [Colomer-Winter 2018]
Protein in Corynebacterium diphtheriae ATCC 700971: DIP0170 (Q6NK67), DIP0171 (Q6NK66), DIP0172 (Q6NK65) (Q6NK67 i.e. subunit IutB, Q6NK66 i.e. subunit IutC, Q6NK65 i.e. subunit IutD) [Peng 2018]
Protein in Enterococcus faecalis ATCC 700802: EF_2074 (Q832Z4), EF_2075 (Q832Z3), EF_2076 (Q832Z2) (Q832Z4 i.e. ATP-binding protein EfaC, Q832Z3 i.e. permease protein EfaB, Q832Z2 i.e. subunit EfaA) [Colomer-Winter 2018]

References:
[Kolenbrander 1998] Kolenbrander, P.E.; Andersen, R.N.; Baker, R.A.; Jenkinson, H.F. The adhesion-associated sca operon in Streptococcus gordonii encodes an inducible high-affinity ABC transporter for Mn2+ uptake (1998), J. Bacteriol., 180, 290-295.
[Novak 1999] Novak, R.; Cauwels, A.; Charpentier, E.; Tuomanen, E. Identification of a Streptococcus pneumoniae gene locus encoding proteins of an ABC phosphate transporter and a two-component regulatory system (1999), J. Bacteriol., 181, 1126-1133.
[Jakubovics 2000] Jakubovics, N.S.; Smith, A.W.; Jenkinson, H.F. Expression of the virulence-related sca (Mn2+) permease in Streptococcus gordonii is regulated by a diphtheria toxin metallorepressor-like protein scaR (2000), Mol. Microbiol., 38, 140-153.
[Bartsevich 1996] Bartsevich, V.V.; Pakrasi, H.B. Manganese transport in the cyanobacterium Synechocystis sp. PCC 6803 (1996), J. Biol. Chem., 271, 26057-26061.
[Bartsevich 1995] Bartsevich, V.V.; Pakrasi, H.B. Molecular identification of an ABC transporter complex for manganese analysis of a cyanobacterial mutant strain impaired in the photosynthetic oxygen evolution process (1995), EMBO J., 14, 1845-1853.
[Peng 2018] Peng, E.; Oram, D.; Battistel, M.; Lyman, L.; Freedberg, D.; Schmitt, M. Iron and zinc regulate expression of a putative ABC metal transporter in Corynebacterium diphtheriae (2018), J. Bacteriol., 200, e005-18 .
[Colomer-Winter 2018] Colomer-Winter, C.; Flores-Mireles, A.; Baker, S.; Frank, K.; Lynch, A.; Hultgren, S.; Kitten, T.; Lemos, J. Manganese acquisition is essential for virulence of Enterococcus faecalis (2018), PLoS Pathog., 14, e1007102 .